MNXR171641: reaction in the MetaNetX namespace

Reaction: reduced [NADPH--hemoprotein reductase] (MNXM1090405) + O2 (MNXM735438) + (+)-costunolide (MNXM735753) = oxidized [NADPH--hemoprotein reductase] (MNXM1090406) + parthenolide (MNXM1371902) + H2O (WATER)
Not balanced or not checked.
Compounds:
- reduced [NADPH--hemoprotein reductase] (MNXM1090405; rheaG:11964)
- O2 (MNXM735438; chebi:15379), O2, charge 0, SMILES O=O
- (+)-costunolide (MNXM735753; chebi:3900), C15H20O2, charge 0, SMILES C=C1C(=O)O[C@@H]2/C=C(\C)CC/C=C(\C)CC[C@@H]12
- oxidized [NADPH--hemoprotein reductase] (MNXM1090406; rheaG:11965)
- parthenolide (MNXM1371902; chebi:7939), C15H20O3, charge 0, SMILES C=C1C(=O)O[C@@H]2[C@H]3O[C@]3(C)CC/C=C(\C)CC[C@@H]12
- H2O (WATER; mnx:WATER), H2O, charge 0, SMILES [H]O[H]

The same reaction in each source database:
- Rhea 61320: (+)-costunolide + reduced [NADPH--hemoprotein reductase] + O2 = parthenolide + oxidized [NADPH--hemoprotein reductase] + H2O + H(+)
